CTP biosynthesis via de novo pathway in Escherichia coli (strain K12 / MC4100 / BW2952)

Class: Pyrimidine metabolism

Sub-pathway: CTP from UDP
Step 2 of 2: CTP synthase, gene pyrG (BWG_2515), UniProt C4ZZT3, EC 6.3.4.2
  UTP + L-glutamine + ATP + H2O = CTP + L-glutamate + ADP + phosphate + 2 H(+) [RHEA:26426]
  L-glutamine + H2O = L-glutamate + NH4(+) [RHEA:15889]
  UTP + NH4(+) + ATP = CTP + ADP + phosphate + 2 H(+) [RHEA:16597]
  Regulation: Allosterically activated by GTP, when glutamine is the substrate; GTP has no effect on the reaction when ammonia is the substrate. The allosteric effector GTP functions by stabilizing the protein conformation that binds the tetrahedral intermediate(s) formed during glutamine hydrolysis. Inhibited by the product CTP, via allosteric rather than competitive inhibition.
  Evidence for the pathway: by sequence model
